Ferroptosis in Non-Alcoholic Fatty Liver Disease and Its Implications for Therapeutic Strategies
Role of Ferroptosis in Non-Alcoholic Fatty Liver Disease and Its Implications for Therapeutic Strategies. Han Zhang, et al. Biomedicines. 2021 Nov;9(11):1660. PMC8615581, F2

Ferroptosis in non-alcoholic fatty liver disease (NAFLD). Various molecules are involved in ferroptosis in NAFLD. The liver is the main organ for iron storage and lipid metabolism. The accumulation of iron and lipid peroxides in liver cells can induce cell ferroptosis, which in turn exacerbates NAFLD. Some active substances have been shown to inhibit hepatocyte ferroptosis and improve NAFLD by removing excess iron, neutralizing lipid peroxides, and activating the Nrf2 signaling pathway. Abbreviations: ACSL4, acylCoA synthetase long-chain family member 4; CoQ10, coenzyme Q10; GSH, glutathione; GPX4, glutathione peroxidase 4; IPP, isopentenyl pyrophosphate; LPCAT3, lysophosphatidylcholine acyltransferase 3. Black arrows indicate the activation modification, and black block lines indicate the inhibitory modification. Blue arrows indicate the activation process of activators, and blue block lines indicate the inhibition process of inhibitors. Black dashed arrows indicate the indirect process. Double arrows indicate the reverse transport process of glutamate and cystein.

Candidate Homo sapiens genes, from OCR of the figure and alias matching: GPX4, KLHL27, ACSL4, LPCAT3, KEAP1
Candidate Mus musculus genes, from OCR of the figure and alias matching: Gpx4, Ipp, Acsl4, Lpcat3, Keap1
